Lhfpl5 (MGI:MGI:1915382)
GO-CAM causal activity model. Organism: Mus musculus.

Annotated activities:
- Lhfpl5 acts causally upstream of or within auditory receptor cell stereocilium organization (occurs in inner ear; occurs in auditory hair cell) [mutant phenotype: PMID 15905332]
- Lhfpl5 acts causally upstream of or within auditory receptor cell stereocilium organization (occurs in inner ear; occurs in vestibular hair cell) [mutant phenotype: PMID 15905332]
- Lhfpl5 acts causally upstream of or within auditory receptor cell stereocilium organization (occurs in organ of Corti; occurs in auditory hair cell) [mutant phenotype: PMID 17876667]
- Lhfpl5 acts causally upstream of or within auditory receptor cell stereocilium organization (occurs in cochlear duct; occurs in auditory hair cell) [mutant phenotype: PMID 23217710]
- Lhfpl5 acts causally upstream of or within detection of mechanical stimulus involved in sensory perception of sound (occurs in cochlear outer hair cell; occurs in organ of Corti) [mutant phenotype: PMID 23217710]
- Lhfpl5 acts causally upstream of or within sensory perception of sound [mutant phenotype: PMID 17876667]
- Lhfpl5 has protein binding; input Pcdh15 [physical interaction: PMID 23217710]
Other statements:
- Lhfpl5 (located in apical plasma membrane) [direct assay: PMID 15905332]
- Lhfpl5 (located in plasma membrane) [direct assay: PMID 23217710]
- Lhfpl5 (located in stereocilium bundle (part of cochlear outer hair cell; part of inner ear)) [direct assay: PMID 17876667]
- Lhfpl5 (located in stereocilium bundle (part of inner ear; part of cochlear inner hair cell)) [direct assay: PMID 17876667]
- Lhfpl5 (located in stereocilium tip (part of cochlear duct; part of auditory hair cell)) [direct assay: PMID 23217710]